MT19c compound
Homo sapiens, Comparative Toxicogenomics Database, MeSH C568376

MT19c compound results in decreased expression of mRNA:
- ACD, ADAD1, ADD2, ADGRG1, AGPAT2, AGRN, AGTRAP, AJAP1, ALKBH7, ANKRD30B, ANKRD34A, APBA3, APRT, ARHGAP23, ARL4D, ARSA, ASF1B, ATP5F1E, ATP5MC2, ATP6AP1, ATP6V0B, B4GALT7, BAK1, BCL2L12, BOK, BOP1, C1orf159, C20orf144, C8orf17, CARD10, CCDC178, CCN2, CD151, CD81, CDC14C, CDC34, CDCA3, CDIPT, CFAP299, CFC1, CFHR5, CHCHD2, CHPF, CHST2, CHTF18, CIMAP1B, CITED4, CLCN7, CLIC3, CNGA4, COL18A1, COL6A5, COQ4, COX6A1, COX6B1, CPSF1, CPTP, CST3, CTSD, CYBA, DCTPP1, DDR1, DDX53, DECR2, DEXI, DGAT1, DNASE1L2, DND1, DNPH1, DOC2A, EGR1, EIF6, EMX2, ERF, ERFE, FABP1, FAM89B, FASN, FBXW5, FEV, FGF4, FGFR4, FMO3, FNDC8, FPGS, FRMD8, FRRS1L, FSTL3, G6PC3, GAA, GAL3ST4, GATD1, GDNF, GFRA1, GFUS, GNB2, GPAA1, GPC1, GPR78, GRAP, GRINA, GRN, GSDMD, GSTP1, GSTTP2, GTF2H4, H2AC12, H2AC16, H2AC17, H2AC4, H2AX, H3C1, H3C7, H3C8, H4C13, H4C2, HAPLN4, HCFC1R1, HGH1, HJV, HS6ST1, HSPA1B, HSPB1, HSPG2, ID1, IER3, IER5L, IGF2-AS, INTS5, ISYNA1, ITGB4, ITM2C, ITPRIPL2, JMJD8, KCNE4, KCNK12, KIF12, KLHL21, KRT19P2, KRTAP10-3, LAMA5, LBX1, LGALS3BP, LILRA2, LINC00114, LLGL2, LMF2, LRFN4, LRP10, MBOAT7 (PMID 21781307)
- MCRIP1, MEG3, MFNG, MFSD12, MICOS13, MIDN, MIF, MIRLET7BHG, MMP17, MOGAT1, MROH6, MRPL23, MRPS12, MXRA8, MYEOV, NELFB, NOC4L, NPEPL1, NPPC, NR2F6, NUBP2, OAF, OLIG2, OOSP2, OR14I1, OR5T3, OXT, PAPLN, PAQR4, PCBP4, PCSK1N, PDLIM7, PGAP6, PGP, PHLDA2, PHLDA3, PIGQ, PITPNM1, PKMYT1, PKP3, PLCD3, PNMT, POLR2E, POLR2J3, POLR2L, PRR7, PTGDR, PTMA, PTOV1, PXMP2, RAB1B, RAB43, RAMP1, RAX, RBM14, RCE1, REEP4, RHBDF1, RHOT2, RMRP, RNH1, RNPEPL1, RNU2-1, RNU2-2, RNU5D-1, RPPH1, RTL8C, S1PR3, SCAND1, SCARNA17, SCARNA6, SCARNA9, SCRIB, SELENOM, SERINC2, SERPINF1, SEZ6L, SF3B4, SHARPIN, SIGMAR1, SLC16A3, SLC25A39, SLC25A6, SLC27A1, SLC29A4, SLC33A2, SLC35H1, SLC38A10, SLC52A2, SLC75A1, SMIM43, SNORA20, SNORA48, SNORA54, SNORA64, SNORA71D, SNORD116-10, SNORD13, SNORD15B, SNORD32A, SNORD32B, SNORD33, SNORD8, SOD3, SOST, SOX18, SPNS1, SPNS2, SPPL2B, SYNGR2, TAPBP, TCAP, TCIRG1, TELO2, TGFB1I1, TINAGL1, TKFC, TM6SF2, TMEM115, TMEM161A, TMEM202, TMEM259, TMUB1, TNFRSF12A, TNRC18, TRADD, TRIL, TRIM47, TRMT9B, TSPO, TST, TUBB4B, UNC13D, UNCX, UQCRFS1, VENTX, VWC2, WDR13, WDR18, XCL2, ZDHHC24, ZNF219, ZNHIT2, ZNRF2P1, ZPBP2 (PMID 21781307)

MT19c compound results in increased expression of mRNA:
- ABCA1, ACOT13, ACYP2, AGTPBP1, ANP32CP, ANP32D, ANP32E, ASF1A, ATXN3L, B3GNT2, BCL2L15, BTG3, RPF1, C1D, C9orf72, CAB39L, CALM2, CCDC126, CCDC82, CCDC90B, CENPQ, CFAP418, CFAP91, CLGN, CRYZ, CTSO, CWF19L2, CYB5A, DHRS7, DNTTIP2, DPM1, DPY30, DRC8, DTD2, DUSP19, EFCAB7, EVI5, FAIM, FAM133B, FASTKD3, FBXW7, FSIP2, GABPB2, GCA, GCSH, GDPD1, GKAP1, GNG10, GORAB, GPATCH11, GPN3, GPR160, GTF2A2, GTF2F2, GTPBP10, HNRNPU, HPRT1, HSP90B2P, HTATSF1, IFI44, IFIT1, IFIT5, IFT88, IL18R1, IL18RAP, IL1RAPL1, ING2, KCNRG, KIAA1143, KIAA1586, KIFAP3, KLHL5, KLRC2, L3MBTL3, LIFR, LRAT, LSM14B, LYRM7, METTL18, MICU2, MIPOL1, MITD1, MIX23, MREG, MRFAP1L1, MRPL1, MRPS18C, MRPS28, MTERF1, NAT2, NDUFAF1, NKAPD1, NMI, NUFIP1, OBI1, OR14I1, OR52N5, OSGIN2, OTUD6B, PARP11, PDE4DIP, PIBF1, PIGA, PIGB, PIGF, PIN4, PMAIP1, PMPCB, PPARG, PPIL6, PPWD1, PSMB1, PTS, R3HCC1L, RBAK, RBIS, RBM48, RIDA, RIOK2, RLIG1, RNF180, RNF182, RPL22L1, RPL23, RPL26, RPL26L1, RPS21, RPS27A, RPS27L, RPS28, RRN3P1, RRP15, RRS1, RSL24D1, SACS, SAMD9L, SCML1, SELENOK, SEPTIN14, SHLD2, SLU7, SMIM8, SMPX, SNAPC1, SNORA36A, SNORA4, SNORD42A, SNORD45A, SNORD58A, SNORD59B (PMID 21781307)
- SNORD61, SNRPE, STEAP1, STXBP3, SUCLA2, SYT14, SYT14P1, TAF13, TAS2R31, TAS2R43, TAS2R46, TAS2R50, TCEAL9, THG1L, TIFA, TIPRL, TMEM14A, TMEM154, TMEM60, TRERF1, TRIM23, UBXN2B, VAMP4, ZC3H12C, ZC3H8, ZFPM2, ZNF20, ZNF204P, ZNF267, ZNF277, NOAZFP, ZNF350, ZNF383, ZNF407, ZNF45, ZNF492, ZNF721, ZNF766, ZNF770, ZNF799, ZNF876P, ZNF879 (PMID 21781307)

MT19c compound results in decreased expression of protein:
- CCND1, CCND3, GRB10 (PMID 21803404)

MT19c compound results in increased expression of protein:
- CDKN1A, CDKN2A (PMID 21803404)

MT19c compound results in increased cleavage of protein:
- PARP1 (PMID 21803404)

MT19c compound results in decreased activity of protein:
- RAF1 (PMID 21803404)

Interactions in context:
- MT19c compound results in increased cleavage of and results in increased activity of CASP3 protein (PMID 21803404)
- MT19c compound results in increased cleavage of and results in increased activity of CASP9 protein (PMID 21803404)
- MT19c compound results in decreased phosphorylation of and results in decreased activity of MAPK1 protein (PMID 21803404)
- MT19c compound results in decreased phosphorylation of and results in decreased activity of MAPK3 protein (PMID 21803404)
- MT19c compound results in increased phosphorylation of and results in increased activity of MAPK8 protein (PMID 21803404)
- [Rosiglitazone binds to and results in increased activity of PPARG protein] which results in decreased susceptibility to MT19c compound (PMID 21781307)
